TUBGCP6: pathway-derived functional interactions
Reactome functional interaction network. Organism: Homo sapiens.

TUBGCP6 is functionally linked, without direction, to [same complex, shared input] ACTR1A, AKAP9, ALMS1, CCP110, CDK1, CDK5RAP2, CEP131, CEP135, CEP152, CEP164, CEP192, CEP250, CEP290, CEP41, CEP43, CEP57, CEP63, CEP70, CEP72, CEP76, CEP78, CETN2, CKAP5, CLASP1, CNTRL, CPAP, CSNK1D, CSNK1E, DCTN1, DCTN2, DCTN3, DYNC1H1, DYNC1I2, DYNLL1, HAUS1, HAUS2, HAUS3, HAUS4, HAUS5, HAUS6, HAUS7, HAUS8, HSP90AA1, MAPRE1, NDE1, NEDD1, NEK2, NINL, NUMA1, ODF2, OFD1, PAFAH1B1, PCM1, PCNT, PLK1, PLK4, PPP2R1A, PRKACA, PRKAR2B, SDCCAG8, SFI1, SSNA1, TUBA1A, TUBA4A, TUBB, TUBB4A, TUBB4B, TUBG1, YWHAE, YWHAG.
TUBGCP6 is functionally linked, without direction, to [same complex] MZT1, MZT2A, MZT2B, NME7, TUBG2, TUBGCP2, TUBGCP3, TUBGCP4, TUBGCP5.